# annexin A4
KEGG ortholog K17093
Symbol: ANXA4

Functional classification
- KEGG Orthology (KO) > Brite Hierarchies > Protein families: genetic information processing > Membrane trafficking
- KEGG Orthology (KO) > Brite Hierarchies > Protein families: signaling and cellular processes > Exosome
- Membrane trafficking > Exocytosis > Calcium ion-dependent exocytosis > Others
- Membrane trafficking > Autophagy > Chaperone mediated autophagy (CMA) > Selective cargos
- Exosome > Exosomal proteins > Exosomal proteins of haemopoietic cells  (B-cell, T-cell, DC-cell, reticulocyte, and mast cell)
- Exosome > Exosomal proteins > Exosomal proteins of other body fluids (saliva and urine)
- Exosome > Exosomal proteins > Exosomal proteins of colorectal cancer cells
- Exosome > Exosomal proteins > Exosomal proteins of bladder cancer cells

Genes in model organisms
- Homo sapiens (human): ANXA4
- Mus musculus (house mouse): Anxa4
- Rattus norvegicus (rat): Anxa4
- Danio rerio (zebrafish): anxa4

Cross-references
- GO: 0004859 0005544
- TC: 1.A.31

References
- Freemont PS et al. Crystallization and preliminary X-ray crystallographic studies of human placental annexin IV. J Mol Biol 216:219-21 (1990) PMID:2254922
